Regulon: pchR regulon
Species: Bacillus subtilis 168
Database: SubtiWiki
Description: transcription factor (MarR family)
Regulator gene: transcriptional regulator for pulcherriminic acid synthesis
Function: control of pulcherriminic acid biosynthesis
Locus: BSU_35080

Activated targets (1):
- yisI (BSU_10730), Spo0A-P phosphatase

Repressed targets (4):
Operon yvmC-cypX
  - yvmC (BSU_35070), cyclodipeptide synthase
  - cypX (BSU_35060), cytochrome P450, cyclo-l-leucyl-l-leucyl dipeptide oxidase
Operon pchR-yvmA
  - pchR (BSU_35080), transcription factor (MarR family)
  - yvmA (BSU_35090), pulcherriminic acid exporter
